Kdm2b (MGI:MGI:1354737)
GO-CAM causal activity model. Organism: Mus musculus.

Annotated activities:
- Kdm2b has RNA polymerase II cis-regulatory region sequence-specific DNA binding [PMID 21245044]
- Kdm2b has histone H3K36 demethylase activity [PMID 21540074]
- Kdm2b acts causally upstream of or within negative regulation of transcription by RNA polymerase II [PMID 21540074]
- Kdm2b acts causally upstream of or within positive regulation of stem cell population maintenance [PMID 21540074]
- Kdm2b acts causally upstream of or within positive regulation of cell growth [PMID 21540074]